EC 3.2.2.23: DNA-formamidopyrimidine glycosylase (BRENDA) (part 5 of 5)
Reaction: hydrolysis of DNA containing ring-opened 7-methylguanine residues, releasing 2,6-diamino-4-hydroxy-5-(N-methyl)formamidopyrimidine

Molecular weight:
- 30000 Da (active form); Lactococcus lactis [Duwat 1995]
- 30000 Da (gel filtration); Escherichia coli [Chetsanga 1981]
- 30000 Da (x * 30000, SDS-PAGE); Escherichia coli, Homo sapiens [Asagoshi 2000, Reddy 2011, Ondovcik 2013]
- 30200 Da (1 * 30200, globular monomer); Escherichia coli [Sidorkina 2000]
- 30200 Da (x * 30200, calculated from the amino acid sequence); Escherichia coli [Boiteux 1987]
- 30290 Da (x * 30290, calculated from amino acid sequence); Escherichia coli [Reddy 2011]
- 31000 Da (x * 31000, SDS-PAGE); Escherichia coli [Boiteux 1987, Sidorkina 1998]
- 31300 Da (1 * 31300, calculated from the amino acid sequence); Lactococcus lactis [Duwat 1995]
- 31950 Da (x * 31950, Mtb-Fpg1, sequence calculation, x * 32000, recombinant Mtb-Fpg1, SDS-PAGE); Mycobacterium tuberculosis [Olsen 2009]
- 32000 Da (x * 31950, Mtb-Fpg1, sequence calculation, x * 32000, recombinant Mtb-Fpg1, SDS-PAGE); Mycobacterium tuberculosis [Olsen 2009]
- 32400 Da (x * 32400, AtFPG-2, calculated from the amino acid sequence); Arabidopsis thaliana [Gao 2001]
- 34000 Da (x * 34000, AtFPG-2, SDS-PAGE); Arabidopsis thaliana [Gao 2001]
- 34400 Da (x * 34400, SDS-PAGE); Escherichia coli [Tchou 1995]
- 34800 Da (x * 34800, calculated from the amino acid sequence); Deinococcus radiodurans [Sentuerker 1999]
- 35000 Da (1 * 35000, SDS-PAGE); Escherichia coli [Rabow 1997]
- 36800 Da (x * 36800, NEH2, calculated from the amino acid sequence); Homo sapiens [Hazra 2002]
- 43582 Da (x * 43582, recombinant NEH1, calculated from the amino acid sequence); Homo sapiens [Hazra 2002]
- 44800 Da (x * 44800, AtFPG-1, calculated from the amino acid sequence); Arabidopsis thaliana [Gao 2001]
- 46000 Da (x * 46000, AtFPG-1, SDS-PAGE); Arabidopsis thaliana [Gao 2001]
- 62900 x * 62900, EGFP-fusion protein, SDS-PAGE; Escherichia coli [Foresta 2014]

pH optimum:
- 6.8 (assay at); Mus musculus [Liu 2010]
- 7 (assay at); Candida albicans, Arabidopsis thaliana [Kathe 2009]
- 7.2-8; Escherichia coli [Chetsanga 1981]
- 7.4 (assay at); Escherichia coli, Deinococcus radiodurans, Homo sapiens [Chetsanga 1981, Sidorkina 2001, Sentuerker 1999, Hazra 2002]
- 7.4-7.5 (assay at); Homo sapiens [Sidorenko 2009]
- 7.5 (assay at); Escherichia coli, Homo sapiens [Tchou 1991, Hatahet 1994, Rabow 1997, Rabow 2001, D'Ham 1999, Fedorova 2002, Asagoshi 2000, Grin 2009]
- 7.6 (assay at); Escherichia coli [Boiteux 1987, O'Connor 1989]
- 7.8 (assay at); Escherichia coli [Sidorkina 1998]

Temperature optimum:
- 15 °C (assay at, 13mer substrates); Escherichia coli [Tchou 1991]
- 20 °C (assay at, 23mer substrates); Escherichia coli [Tchou 1991]
- 22 °C (assay at room temperature); Candida albicans, Arabidopsis thaliana [Kathe 2009]
- 25 °C (assay at); Escherichia coli [Fedorova 2002]
- 37 °C (assay at); Escherichia coli, Deinococcus radiodurans, Homo sapiens, Mus musculus [Boiteux 1987, O'Connor 1989, Bailly 1989, Chetsanga 1981, Hatahet 1994, Sidorkina 2001, Rabow 1997, Rabow 2001, D'Ham 1999, Sentuerker 1999, Sidorkina 1998, Asagoshi 2000, Hazra 2002, Grin 2009, Muftuoglu 2009, Liu 2010]

pI:
- 8.6; Escherichia coli [Sidorkina 2000]
- 9; Lactococcus lactis [Duwat 1995]

Thermal stability:
- purified enzyme is very sensitive to extreme temperature fluctuations; Escherichia coli [Chetsanga 1981]
- 39 °C (mutant Q234R, melting temperature); Escherichia coli [Endutkin 2018]
- 39 °C (mutant R244E, melting temperature); Escherichia coli [Endutkin 2018]
- 44.9 °C (mutant Y170F, melting temperature); Escherichia coli [Endutkin 2018]
- 46.5 °C (mutant Q234R/R244E, melting temperature); Escherichia coli [Endutkin 2018]
- 51.2 °C (wild-type, melting temperature); Escherichia coli [Endutkin 2018]
- 53.8 °C (mutant E131R, melting temperature); Escherichia coli [Endutkin 2018]
- 54 °C (mutant R54E, melting temperature); Escherichia coli [Endutkin 2018]
- 54 °C (mutant R54E/E131R, melting temperature); Escherichia coli [Endutkin 2018]
- 58.2 °C (mutant S208A, melting temperature); Escherichia coli [Endutkin 2018]
- 65 °C (free protein undergoes irreversible thermal unfolding with a Tm of about 65°C); Escherichia coli [Minetti 2003]

Stability:
- 15N-labeled formamidopyrimidine DNA glycosylase is as active as unlabeled enzyme; Escherichia coli [Reddy 2011]
- 50% glycerol destabilizes during storage, concentration of above 10% cause a 60% reduction in activity; Escherichia coli [Chetsanga 1981]
- complete loss of activity if the enzyme stored at -20°C or -80°C is subsequently thawed for assaying; Escherichia coli [Chetsanga 1981]
- rapid loss of activity when a conventional pressure cell is used to concentrate enzyme; Escherichia coli [Chetsanga 1981]
- unstable in low ionic strength solutions; Escherichia coli [Chetsanga 1981]

Storage:
- 0°C, buffered 0.5 M KCl, 1 week, stable; Escherichia coli [Chetsanga 1981]

Crystal structure:
- 8-oxoguanine is bound via E77 in syn conformation. In mutant E77S, which reflects the sequence of the Escherichia coli enzyme, 8-oxoguanine is preferentially bound in the anti conformation; Geobacillus stearothermophilus [Song 2006]
- crystal structure of enzyme bound to a 1,3-propanediol abasic site analogue-containing DNA; Lactococcus lactis [Serre 2002]
- dynamic simulation of the pre-catalytic complex of Fpg with DNA containing oxoG opposite C or A, the latter in either syn or anti conformation. Only one transition is observed in the experimental reaction rate pH dependence plots, and Glu2 keeps the same set of interactions regardless of its protonation state. The adenine base opposite oxoG is highly distorting for the adjacent nucleotides. The side chains of Arg109 and Phe111 that Fpg inserts into DNA to maintain its kinked conformation tend to withdraw from their positions if A is opposite to the lesion; Lactococcus lactis [Popov 2017]
- FPG catalytic residues are suitably aligned for both 7,8-dihydro-8-oxoguanine syn- and anti-conformers, with anti-7,8-dihydro-8-oxoguanine forming a Watson-Crick pair with cytosine being more favorably bound. In the mechanism, sugar-ring opening may precede nucleoside deglycosylation; Geobacillus stearothermophilus [Sowlati-Hashjin 2018]
- hanging drop vapor diffusion method, using 20% (v/v) PEG 2000 MME, 100 mM KBr, and 100 mM sodium acetate pH 5.0; Arabidopsis thaliana [Duclos 2012]
- homology modeling of structure; Corynebacterium pseudotuberculosis [Arantes 2016]
- molecular dynamics simulations based on 1R2Y crystallographic data of the mutant E3Q/DNA complex. Binding of 8-oxoguanine in syn conformation is about 2.7 kcal/mol lower in energy than anti conformation; Geobacillus stearothermophilus [Song 2007]
- molecular dynamics study based on X-ray structure of enzyme bound to 8-oxoguanine-containing DNA. Presence of the damaged base influences the dynamics of the whole enzyme. Loop location is dependent on the presence and on the conformation of 8-oxoguanine in its binding site; Geobacillus stearothermophilus [Amara 2004]
- molecular dynamics study based on X-ray structure of enzyme bound to an abasic site analog-containing DNA; Lactococcus lactis [Amara 2004]
- NMR spectroscopy study of enzyme free in solution and bound to a double-stranded DNA oligomer containing 1,3-propanediol. Enzyme is a very dynamic molecule even after binding to damaged DNA; Escherichia coli [Buchko 2005]
- structure of enzyme covalently complexed to DNA; Escherichia coli [Gilboa 2002]
- structures of zinc- and cobalt-associated enzyme; Escherichia coli [Buchko 2000]

Cloning:
- expressed in Escherichia coli BL21(DE3) cells; Escherichia coli [Dunn 2011, Reddy 2011]
- expressed in Escherichia coli Rosetta (DE3) pLysS cells; Arabidopsis thaliana [Duclos 2012]
- expressed in Escherichia coli strain BH540; Lactococcus lactis [Le Bihan 2011]
- expressed in HEK-293 cells; Homo sapiens [Ondovcik 2013]
- expressed NCI-H727 non small cell lung carcinoma cells; Escherichia coli [Foresta 2014]
- expression in Escherichia coli; Escherichia coli, Corynebacterium pseudotuberculosis [Minetti 2008, Arantes 2016]
- expression in human bladder cell; Escherichia coli [Ropolo 2006]
- expression of C-terminally His-tagged wild-type NEIL3 in Escherichia coli, and expression of the C-terminally His-tagged glycosylase domain of Neil3, MmuNeil3DELTA324, in an Escherichia coli triple mutant lacking Fpg, Nei, and MutY glycosylase activities, the recombinant MmuNeil3 greatly reduced both the spontaneous mutation frequency and the level of FapyG in the DNA; Mus musculus [Liu 2010]
- expression of EGFP-tagged enzyme in HEK-293T cells. Transformation of primary human fibroblasts of a Cockayne syndrome patient using SV40, expression of FPG in 5-hydroxy-2'-deoxycytidine repair defective human cells complements the disorder and leads to stable correction of the delayed removal of both oxidized purines and oxidized pyrimidines in the cells, detailed overview; Escherichia coli [Foresta 2010]
- expression of K155A mutant and wild-type Fpg in Escherichia coli BL21(DE3) and BLR(DE3); Escherichia coli [Rabow 1997]
- fpg gene; Escherichia coli [O'Connor 1989, Bailly 1989]
- Fpg gene is cloned, encodes a 273 amino acids protein; Deinococcus radiodurans [Sentuerker 1999]
- fpg structural gene is cloned and sequenced, overexpression in Escherichia coli HB101; Escherichia coli [Boiteux 1987]
- fpg-L gene is cloned, sequenced and overexpressed in Escherichia coli BH410, expression in Escherichia coli fpg and mutY mutants suppresses their spontaneous GC-TA mutator phenotype; Lactococcus lactis [Duwat 1995]
- gene fpg, DNA and amino acid sequence determination and analysis, sequence comparison and phylogenetic analysis; Candida albicans, Arabidopsis thaliana [Kathe 2009]
- gene fpg, expression in Escherichia coli, expression increases the frequency of spontaneous reversions in the presence of plant FPG variant, quantitative overview; Arabidopsis thaliana [Murphy 2010]
- gene Rv2924c encoding Mtb-Fpg1, DNA and amino acid sequence determination and analysis, relationship between tandem repeat length and Mtb-fpg1 expression levels, quantitative expression analysis, overview; Mycobacterium tuberculosis [Olsen 2009]
- genotyping, overview. Expression of wild-type and mutant enzymes in Escherichia coli strain BL21(DE3); Homo sapiens [Sidorenko 2009]
- isolation of 2 cDNA clones: alternative splicing products AtFPG-1 and -2 of a single gene with different C-terminal sequences, amino acid sequences, expression of both proteins in Escherichia coli BL21(DE3); Arabidopsis thaliana [Gao 2001]
- NEH1 is cloned, sequenced and expressed in Escherichia coli BL21(DE3), chromosomal location: 15q25; Homo sapiens [Hazra 2002]
- NEH2, chromosomal location: 4q35; Homo sapiens [Hazra 2002]
- P2E, P2T and P2G mutant Fpg are cloned and expressed in Escherichia coli BH20(fpg-); Escherichia coli [Sidorkina 2000]

Purification:
- 63.6fold, from overexpressing strain HB101; Escherichia coli [Boiteux 1987]
- 8000fold; Escherichia coli [Chetsanga 1981]
- copurified with apurinic/apyrimidinic-nicking activity; Escherichia coli [O'Connor 1989]
- DE52 resin column chromatography and HPLC-Shodex carboxymethyl cellulose column chromatography; Escherichia coli [Reddy 2011]
- HiTrap nickel sulfate-charged column chromatography and HiTrap SP column chromatography; Arabidopsis thaliana [Duclos 2012]
- K57R, K155A mutant Fpg; Escherichia coli [Sidorkina 2001]
- recombinant AtFPG-1, expressed in Escherichia coli BL21(DE3); Arabidopsis thaliana [Gao 2001]
- recombinant AtFPG-2, expressed in Escherichia coli BL21(DE3); Arabidopsis thaliana [Gao 2001]
- recombinant enzyme, overexpressed in Escherichia coli BH410; Lactococcus lactis [Duwat 1995]
- recombinant Mtb-Fpg1 to homogeneity; Mycobacterium tuberculosis [Olsen 2009]
- recombinant NEH1, expressed in Escherichia coli BL21(DE3); Homo sapiens [Hazra 2002]
- recombinant wild-type and mutant enzymes in Escherichia coli strain BL21(DE3); Homo sapiens [Sidorenko 2009]
- two-step procedure; Escherichia coli [Reddy 2004]
- wild-type and K155A mutant Fpg, expressed in Escherichia coli BLR(DE3); Escherichia coli [Rabow 1997]
- wild-type and K57G, K57R mutant Fpg; Escherichia coli [Sidorkina 1998]
- wild-type and K57G, P2G, P2E mutant Fpg; Escherichia coli [Kuznetsov 1998, Sidorkina 2001]
- wild-type, P2G, P2E and P2T mutant Fpg; Escherichia coli [Sidorkina 2000]

Application:
- analysis (DNA repair kinetics can be investigated with the comet assay and differences between cell types can be observed); Homo sapiens [Lacoste 2007]
- analysis (comparison of human Ogg1, Escherichia coli Fpg and endonuclease III for the ability to modify the sensitivity of the comet assay. All three endonucleases recognize oxidative DNA damage and, in addition, Fpg and endonuclease III also recognize alkylation damage. Use of human Ogg1 in the modified comet assay offers a useful alternative to Fpg and is more specific for 8-oxoguanine and methyl-fapy-guanine); Escherichia coli [Smith 2006]
- analysis (comparison of human Ogg1, Escherichia coli Fpg and endonuclease III for the ability to modify the sensitivity of the comet assay. Use of human Ogg1 in the modified comet assay offers a useful alternative to Fpg and is more specific for 8-oxoguanine and methyl-fapy-guanine); Homo sapiens [Smith 2006]
- medicine (cells from children with Down's syndrome do not display an effective DNA repair after treatment with 10 mM hydrogen peroxide. No difference in the sensitivity to DNA-damaging agents and the efficacy of DNA repair due to age and gender in children with Down's syndrome is observed); Homo sapiens [Morawiec 2008]
- medicine (expression of enzyme in human cells from patients belonging to Cockayne syndrome complementation groups A and B completely corrects the repair deficiency in both CS-A and CS-B cells. The sensitivity of CS-B cells to elevated concentrations of potassium bromate is not compensated by expression of enzyme); Escherichia coli [Ropolo 2007]
- medicine (expression of enzyme-green fluorescent protein fusion protein in human bladder cells. Cells expressing the fusion protein repair 8-oxoguanine and abasic sites at accelerated rates and are resistant to the oxidizing carcinogen potassium bromate); Escherichia coli [Ropolo 2006]
- medicine (lymphocytes of rats exposed to thinner fumes exhibits a significant increase in enzyme-sensitive DNA sites compared with control. The most abundant base oxidation product is 8-oxoguanine, which is the main substrate of enzyme); Rattus norvegicus [Martinez-Alfaro 2006]
- medicine (melatonin can have a protective effect against oxidative DNA damage by chemical inactivation of a DNA-damaging agent as well as by stimulating DNA repair, but key factors such as DNA-formaidopyrimidine glycosylase, endonuclease III are not affected by melatonin); Homo sapiens [Sliwinski 2007]
- medicine (no correlation between the S1245C polymorphism of the OGG! Gene and gastric cancer. In contrast, there is a strong correlation between gastric cancer occurrence, impaired DNA repair in human lymphocytes, and the G135C polymorphism of the RAD51 gene); Homo sapiens [Poplawski 2006]
- medicine (significant amounts of 85% of enzyme-sensitive DNA sites are found in smokers, and considerably high but not significant amounts in passive non- and ex-smokers, 51 and 37%, respectively); Homo sapiens [Fracasso 2006]
- medicine (study on the polymorphism 23A to G in the DNA repair gene XPA. Presence of the A allele is associated with higher levels of DNA damage as well as with higher activity of the OGG1 8-oxoguanidine DNA glycosylase. In individuals with the A allele, OGG1 repair activity also increases with age); Homo sapiens [Dusinska 2006]
- medicine (treatment of cells with 4-(acetoxymethylnitrosamino)-1-(3-pyridyl)-1-butanone generates formamidopyrimidine glycosylase sensitive DNA sites with cell-type dependent differences in adduct frequency and time); Homo sapiens [Lacoste 2007]

Names used:
- Fpg belongs to the class of DNA glycosylases/abasic site lyases; Escherichia coli [Koval 2010]
- Fpg is one of several DNA glycosylases in Arabidopsis thaliana; Arabidopsis thaliana [Kathe 2009]
- the enzymes belong to the Fpg family of DNA glycosylases; Homo sapiens [Grin 2009]
- 8-oxoguanine-DNA glycosylase; Homo sapiens [Sidorenko 2009]
- DNA glycosylase; Mus musculus [Liu 2010]
- endonuclease VIII-like DNA glycosylase; Mus musculus, Homo sapiens [Muftuoglu 2009]
- Fapy DNA glycosylase; Lactococcus lactis [Le Bihan 2011]
- Fapy-DNA glycosylase; Mycobacterium tuberculosis [Olsen 2009]
- formamidopyrimidine DNA glycosylase; Candida albicans, Arabidopsis thaliana, Escherichia coli, Lactococcus lactis, Geobacillus stearothermophilus, Thermus thermophilus [Kathe 2009, Foresta 2010, Dunn 2011, Reddy 2011, Rana 2013, Kain 2012, Foresta 2014, Prakash 2012]
- formamidopyrimidine glycosylase; Arabidopsis thaliana, Homo sapiens [Murphy 2010, Ondovcik 2013]
- formamidopyrimidine-DNA glycosylase; Escherichia coli, Mycobacterium tuberculosis, Lactococcus lactis, Arabidopsis thaliana [Kuznetsov 2009, Olsen 2009, Koval 2010, Le Bihan 2011, Duclos 2012, Kuznetsov 2012]
- formamidopyrimidine-N-glycosylase; Escherichia coli [Schalow 2011]
- formamidopyrimidineDNA glycosylase; Homo sapiens [Grin 2009]
- FPG; Arabidopsis thaliana, Homo sapiens, Escherichia coli, Candida albicans, Mycobacterium tuberculosis, Lactococcus lactis, Geobacillus stearothermophilus, Thermus thermophilus [Murphy 2010, Grin 2009, Kuznetsov 2009, Kathe 2009, Olsen 2009, Foresta 2010, Koval 2010, Schalow 2011, Le Bihan 2011, Dunn 2011, Reddy 2011, Rana 2013, Duclos 2012, Kain 2012, Kuznetsov 2012, Foresta 2014, Prakash 2012, Ondovcik 2013, Popov 2017, Kiruba 2016]
- FPG-1; Arabidopsis thaliana [Murphy 2010]
- FPG-2; Arabidopsis thaliana [Murphy 2010]
- Fpg-L; Lactococcus lactis [Duwat 1995]
- Mtb-Fpg1; Mycobacterium tuberculosis [Olsen 2009]
- MutM; Lactococcus lactis, Escherichia coli, Arabidopsis thaliana, Geobacillus stearothermophilus [Le Bihan 2011, Reddy 2011, Duclos 2012, Sowlati-Hashjin 2018, Popov 2017, Kiruba 2016, Endutkin 2018]
- MutM1; Corynebacterium pseudotuberculosis [Arantes 2016]
- NEH1 (human homolog to MutM and Nei); Homo sapiens [Hazra 2002]
- NEH2 (human homolog to MutM and Nei); Homo sapiens [Hazra 2002]
- Nei; Homo sapiens [Grin 2009]
- NEIL1; Homo sapiens, Mus musculus [Grin 2009, Chan 2009, Muftuoglu 2009, Jaruga 2010, Minko 2019]
- NEIL3; Mus musculus [Liu 2010, Minko 2019]
- OGG1; Homo sapiens [Sidorenko 2009]

References:
[Boiteux 1987] Boiteux, S.; O'Connor, T.R.; Laval, J. Formamidopyrimidine-DNA glycosylase of Escherichia coli: cloning and sequencing of the fpg structural gene and overproduction of the protein (1987), EMBO J., 6, 3177-3183.
[Tchou 1995] Tchou, J.; Grollman, A.P. The catalytic mechanism of Fpg protein. Evidence for a Schiff base intermediate and amino terminus localization of the catalytic site (1995), J. Biol. Chem., 270, 11671-11677.
[Tchou 1991] Tchou, J.; Kasai, H.; Chung, M.H.; Laval, J.; Grollman, A.P.; Nishimura, S. 8-Oxoguanine (8-hydroxyguanine) DNA glycosylase and its substrate specificity (1991), Proc. Natl. Acad. Sci. USA, 88, 4690-4694.
[O'Connor 1989] O'Connor, T.R.; Laval, J. Physical association of the 2,6-diamino-4-hydroxy-5N-formamidopyrimidine-DNA glycosylase of Escherichia coli and an activity nicking DNA at apurinic/apyrimidinic sites (1989), Proc. Natl. Acad. Sci. USA, 86, 5222-5226.
[Bailly 1989] Bailly, V.; Verly, W.G.; O'Connor, T.; Laval, J. Mechanism of DNA strand nicking at apurinic/apyrimidinic sites by Escherichia coli [formamidopyrimidine]DNA glycosylase (1989), Biochem. J., 262, 581-589.
[Chetsanga 1981] Chetsanga, C.J.; Lozon, M.; Makaroff, C.; Savage, L. Purification and characterization of Escherichia coli formamidopyrimidine-DNA glycosylase that excises damaged 7-methylguanine from deoxyribonucleic acid (1981), Biochemistry, 20, 5201-5207.
[Hatahet 1994] Hatahet, Z.; Kow, Y.W.; Purmal, A.A.; Cunningham, R.P.; Wallace, S.S. New substrates for old enzymes. 5-Hydroxy-2'-deoxycytidine and 5-hydroxy-2'-deoxyuridine are substrates for Escherichia coli endonuclease III and formamidopyrimidine DNA N-glycosylase, while 5-hydroxy-2'-deoxyuridine is a substrate for uracil DNA N-glycosylase (1994), J. Biol. Chem., 269, 18814-18820.
[Serre 2002] Serre, L.; Pereira de Jesus, K.; Boiteux, S.; Zelwer, C.; Castaing, B. Crystal structure of the Lactococcus lactis formamidopyrimidine-DNA glycosylase bound to an abasic site analogue-containing DNA (2002), EMBO J., 21, 2854-2865.
[Gilboa 2002] Gilboa, R.; Zharkov, D.O.; Golan, G.; Fernandes, A.S.; Gerchman, S.E.; Matz, E.; Kycia, J.H.; Grollman, A.P.; Shoham, G. Structure of formamidopyrimidine-DNA glycosylase covalently complexed to DNA (2002), J. Biol. Chem., 277, 19811-19816.
[Buchko 2000] Buchko, G.W.; Hess, N.J.; Bandaru, V.; Wallace, S.S.; Kennedy, M.A. Spectroscopic studies of zinc(II)- and cobalt(II)-associated Escherichia coli formamidopyrimidine-DNA glycosylase: extended X-ray absorption fine structure evidence for a metal-binding domain (2000), Biochemistry, 39, 12441-12449.
[Duwat 1995] Duwat, P.; de Oliveira, R.; Ehrlich, S.D.; Boiteux, S. Repair of oxidative DNA damage in gram-positive bacteria: the Lactococcus lactis Fpg protein (1995), Microbiology, 141, 411-417.
[Kuznetsov 1998] Kuznetsov, S.V.; Sidorkina, O.M.; Jurado, J.; Bazin, M.; Tauc, P.; Brochon, J.C.; Laval, J.; Santus, R. Effect of single mutations on the structural dynamics of a DNA repair enzyme, the Escherichia coli formamidopyrimidine-DNA glycosylase. A fluorescence study using tryptophan residues as reporter groups (1998), Eur. J. Biochem., 253, 413-420.
[Sidorkina 2001] Sidorkina, O.; Dizdaroglu, M.; Laval, J. Effect of single mutations on the specificity of Escherichia coli FPG protein for excision of purine lesions from DNA damaged by free radicals (2001), Free Radic. Biol. Med., 31, 816-823.
[Rabow 1997] Rabow, L.E.; Kow, Y.W. Mechanism of action of base release by Escherichia coli Fpg protein: Role of lysine 155 in catalysis (1997), Biochemistry, 36, 5084-5096.
[Rabow 2001] Rabow, L.; Venkataraman, R.; Kow, Y.W. Mechanism of action of Escherichia coli formamidopyrimidine N-glycosylase: Role of K155 in substrate binding and product release (2001), Prog. Nucleic Acid Res. Mol. Biol., 68, 223-234.
[Gao 2001] Gao, M.J.; Murphy, T.M. Alternative forms of formamidopyrimidine-DNA glycosylase from Arabidopsis thaliana (2001), Photochem. Photobiol., 73, 128-134.
[D'Ham 1999] D'Ham, C.; Romieu, A.; Jaquinod, M.; Gasparutto, D.; Cadet, J. Excision of 5,6-dihydroxy-5,6-dihydrothymine, 5,6-dihydrothymine, and 5-hydroxycytosine from defined sequence oligonucleotides by Escherichia coli endonuclease III and Fpg proteins: Kinetic and mechanistic aspects (1999), Biochemistry, 38, 3335-3344.
[Sentuerker 1999] Sentuerker, S.; Bauche, C.; Laval, J.; Dizdaroglu, M. Substrate specificity of Deinococcus radiodurans Fpg protein (1999), Biochemistry, 38, 9435-9439.
[Sidorkina 1998] Sidorkina, O.M.; Laval, J. Role of lysine-57 in the catalytic activities of Escherichia coli formamidopyrimidine-DNA glycosylase (Fpg protein) (1998), Nucleic Acids Res., 26, 5351-5357.
[Minetti 2003] Minetti, C.A.S.A.; Remeta, D.P.; Zharkov, D.O.; Plum, G.E.; Johnson, F.; Grollman, A.P.; Breslauer, K.J. Energetics of lesion recognition by a DNA repair protein: Thermodynamic characterization of formamidopyrimidine-glycosylase (Fpg) interactions with damaged DNA duplexes (2003), J. Mol. Biol., 328, 1047-1060.
[Fedorova 2002] Fedorova, O.S.; Nevinsky, G.A.; Koval, V.V.; Ishchenko, A.A.; Vasilenko, N.L.; Douglas, K.T. Stopped-flow kinetic studies of the interaction between Escherichia coli Fpg protein and DNA substrates (2002), Biochemistry, 41, 1520-1528.
[Asagoshi 2000] Asagoshi, K.; Yamada, T.; Terato, H.; Ohyama, Y.; Monden, Y.; Arai, T.; Nishimura, S.; Aburatani, H.; Lindahl, T.; Ide, H. Distinct repair activities of human 7,8-dihydro-8-oxoguanine DNA glycosylase and formamidopyrimidine DNA glycosylase for formamidopyrimidine and 7,8-dihydro-8-oxoguanine (2000), J. Biol. Chem., 275, 4956-4964.
[Sidorkina 2000] Sidorkina, O.M.; Laval, J. Role of the N-terminal proline residue in the catalytic activities of the Escherichia coli Fpg protein (2000), J. Biol. Chem., 275, 9924-9929.
[Hazra 2002] Hazra, T.K.; Izumi, T.; Boldogh, I.; Imhoff, B.; Kow, Y.W.; Jaruga, P.; Dizdaroglu, M.; Mitra, S. Identification and characterization of a human DNA glycosylase for repair of modified bases in oxidatively damaged DNA (2002), Proc. Natl. Acad. Sci. USA, 99, 3523-3528.
[Buchko 2005] Buchko, G.W.; McAteer, K.; Wallace, S.S.; Kennedy, M.A. Solution-state NMR investigation of DNA binding interactions in Escherichia coli formamidopyrimidine-DNA glycosylase (Fpg): a dynamic description of the DNA/protein interface (2005), DNA Repair, 4, 327-339.
[Reddy 2004] Reddy, P.; Jaruga, P.; O'Connor, T.; Rodriguez, H.; Dizdaroglu, M. Overexpression and rapid purification of Escherichia coli formamidopyrimidine-DNA glycosylase (2004), Protein Expr. Purif., 34, 126-133.
[Amara 2004] Amara, P.; Serre, L.; Castaing, B.; Thomas, A. Insights into the DNA repair process by the formamidopyrimidine-DNA glycosylase investigated by molecular dynamics (2004), Protein Sci., 13, 2009-2021.
[Song 2006] Song, K.; Hornak, V.; de Los Santos, C.; Grollman, A.P.; Simmerling, C. Computational analysis of the mode of binding of 8-oxoguanine to formamidopyrimidine-DNA glycosylase (2006), Biochemistry, 45, 10886-10894.
[Ropolo 2007] Ropolo, M.; Degan, P.; Foresta, M.; DErrico, M.; Lasiglie, D.; Dogliotti, E.; Casartelli, G.; Zupo, S.; Poggi, A.; Frosina, G. Complementation of the oxidatively damaged DNA repair defect in Cockayne syndrome A and B cells by Escherichia coli formamidopyrimidine DNA glycosylase (2007), Free Radic. Biol. Med., 42, 1807-1817.
[Ropolo 2006] Ropolo, M.; Geroldi, A.; Degan, P.; Andreotti, V.; Zupo, S.; Poggi, A.; Reed, A.; Kelley, M.R.; Frosina, G. Accelerated repair and reduced mutagenicity of oxidative DNA damage in human bladder cells expressing the E. coli FPG protein (2006), Int. J. Cancer, 118, 1628-1634.
[Song 2007] Song, K.; Kelso, C.; de los Santos, C.; Grollman, A.P.; Simmerling, C. Molecular simulations reveal a common binding mode for glycosylase binding of oxidatively damaged DNA lesions (2007), J. Am. Chem. Soc., 129, 14536-14537.
[Smith 2006] Smith, C.C.; ODonovan, M.R.; Martin, E.A. hOGG1 recognizes oxidative damage using the comet assay with greater specificity than FPG or ENDOIII (2006), Mutagenesis, 21, 185-190.
[Dusinska 2006] Dusinska, M.; Dzupinkova, Z.; Wsolova, L.; Harrington, V.; Collins, A.R. Possible involvement of XPA in repair of oxidative DNA damage deduced from analysis of damage, repair and genotype in a human population study (2006), Mutagenesis, 21, 205-211.
[Poplawski 2006] Poplawski, T.; Arabski, M.; Kozirowska, D.; Blasinska-Morawiec, M.; Morawiec, Z.; Morawiec-Bajda, A.; Klupinska, G.; Jeziorski, A.; Chojnacki, J.; Blasiak, J. DNA damage and repair in gastric cancer - A correlation with the hOGG1 and RAD51 genes polymorphisms (2006), Mutat. Res., 601, 83-91.
[Lacoste 2007] Lacoste, S.; Castonguay, A.; Drouin, R. Repair kinetics of specific types of nitroso-induced DNA damage using the comet assay in human cells (2007), Mutat. Res., 624, 18-30.
[Sliwinski 2007] Sliwinski, T.; Rozej, W.; Morawiec-Bajda, A.; Morawiec, Z.; Reiter, R.; Blasiak, J. Protective action of melatonin against oxidative DNA damage-Chemical inactivation versus base-excision repair (2007), Mutat. Res., 634, 220-227.
[Morawiec 2008] Morawiec, Z.; Janik, K.; Kowalski, M.; Stetkiewicz, T.; Szaflik, J.; Morawiec-Bajda, A.; Sobczuk, A.; Blasiak, J. DNA damage and repair in children with Downs syndrome (2008), Mutat. Res., 637, 118-123.
[Minetti 2008] Minetti, C.A.; Remeta, D.P.; Breslauer, K.J. A continuous hyperchromicity assay to characterize the kinetics and thermodynamics of DNA lesion recognition and base excision (2008), Proc. Natl. Acad. Sci. USA, 105, 70-75.
[Martinez-Alfaro 2006] Martinez-Alfaro, M.; Palma-Tirado, L.; Sandoval-Zapata, F.; Carabez-Trejo, A. Correlation between formamidopyrimidine DNA glycosylase (Fpg)-sensitive sites determined by a comet assay, increased MDA, and decreased glutathione during long exposure to thinner inhalation (2006), Toxicol. Lett., 163, 198-205.
[Fracasso 2006] Fracasso, M.E.; Doria, D.; Franceschetti, P.; Perbellini, L.; Romeo, L. DNA damage and repair capacity by comet assay in lymphocytes of white-collar active smokers and passive smokers (non- and ex-smokers) at workplace (2006), Toxicol. Lett., 167, 131-141.
[Murphy 2010] Murphy, T.M.; Guo, Y.Y. Antimutagenic specificities of two plant glycosylases, oxoguanine glycosylase and formamidopyrimidine glycosylase, assayed in vivo (2010), Biochem. Biophys. Res. Commun., 392, 335-339.
[Grin 2009] Grin, I.R.; Konorovsky, P.G.; Nevinsky, G.A.; Zharkov, D.O. Heavy metal ions affect the activity of DNA glycosylases of the fpg family (2009), Biochemistry (Moscow), 74, 1253-1259.
[Kuznetsov 2009] Kuznetsov, N.A.; Zharkov, D.O.; Koval, V.V.; Buckle, M.; Fedorova, O.S. Reversible chemical step and rate-limiting enzyme regeneration in the reaction catalyzed by formamidopyrimidine-DNA glycosylase (2009), Biochemistry, 48, 11335-11343.
[Kathe 2009] Kathe, S.D.; Barrantes-Reynolds, R.; Jaruga, P.; Newton, M.R.; Burrows, C.J.; Bandaru, V.; Dizdaroglu, M.; Bond, J.P.; Wallace, S.S. Plant and fungal Fpg homologs are formamidopyrimidine DNA glycosylases but not 8-oxoguanine DNA glycosylases (2009), DNA Repair, 8, 643-653.
[Chan 2009] Chan, M.K.; Ocampo-Hafalla, M.T.; Vartanian, V.; Jaruga, P.; Kirkali, G.; Koenig, K.L.; Brown, S.; Lloyd, R.S.; Dizdaroglu, M.; Teebor, G.W. Targeted deletion of the genes encoding NTH1 and NEIL1 DNA N-glycosylases reveals the existence of novel carcinogenic oxidative damage to DNA (2009), DNA Repair, 8, 786-794.
[Sidorenko 2009] Sidorenko, V.S.; Grollman, A.P.; Jaruga, P.; Dizdaroglu, M.; Zharkov, D.O. Substrate specificity and excision kinetics of natural polymorphic variants and phosphomimetic mutants of human 8-oxoguanine-DNA glycosylase (2009), FEBS J., 276, 5149-5162.
[Olsen 2009] Olsen, I.; Balasingham, S.V.; Davidsen, T.; Debebe, E.; Rodland, E.A.; van Soolingen, D.; Kremer, K.; Alseth, I.; Tonjum, T. Characterization of the major formamidopyrimidine-DNA glycosylase homolog in Mycobacterium tuberculosis and its linkage to variable tandem repeats (2009), FEMS Immunol. Med. Microbiol., 56, 151-161.
[Foresta 2010] Foresta, M.; Ropolo, M.; Degan, P.; Pettinati, I.; Kow, Y.W.; Damonte, G.; Poggi, A.; Frosina, G. Defective repair of 5-hydroxy-2-deoxycytidine in Cockayne syndrome cells and its complementation by Escherichia coli formamidopyrimidine DNA glycosylase and endonuclease III (2010), Free Radic. Biol. Med., 48, 681-690.
[Muftuoglu 2009] Muftuoglu, M.; de Souza-Pinto, N.C.; Dogan, A.; Aamann, M.; Stevnsner, T.; Rybanska, I.; Kirkali, G.; Dizdaroglu, M.; Bohr, V.A. Cockayne syndrome group B protein stimulates repair of formamidopyrimidines by NEIL1 DNA glycosylase (2009), J. Biol. Chem., 284, 9270-9279.
[Koval 2010] Koval, V.V.; Kuznetsov, N.A.; Ishchenko, A.A.; Saparbaev, M.K.; Fedorova, O.S. Real-time studies of conformational dynamics of the repair enzyme E. coli formamidopyrimidine-DNA glycosylase and its DNA complexes during catalytic cycle (2010), Mutat. Res., 685, 3-10.
[Liu 2010] Liu, M.; Bandaru, V.; Bond, J.P.; Jaruga, P.; Zhao, X.; Christov, P.P.; Burrows, C.J.; Rizzo, C.J.; Dizdaroglu, M.; Wallace, S.S. The mouse ortholog of NEIL3 is a functional DNA glycosylase in vitro and in vivo (2010), Proc. Natl. Acad. Sci. USA, 107, 4925-4930.
[Jaruga 2010] Jaruga, P.; Xiao, Y.; Vartanian, V.; Lloyd, R.S.; Dizdaroglu, M. Evidence for the involvement of DNA repair enzyme NEIL1 in nucleotide excision repair of (5'R)- and (5'S)-8,5'-cyclo-2'-deoxyadenosines (2010), Biochemistry, 49, 1053-1055.
[Schalow 2011] Schalow, B.J.; Courcelle, C.T.; Courcelle, J. Escherichia coli Fpg glycosylase is nonrendundant and required for the rapid global repair of oxidized purine and pyrimidine damage in vivo (2011), J. Mol. Biol., 410, 183-193.
[Le Bihan 2011] Le Bihan, Y.V.; Angeles Izquierdo, M.; Coste, F.; Aller, P.; Culard, F.; Gehrke, T.H.; Essalhi, K.; Carell, T.; Castaing, B. 5-Hydroxy-5-methylhydantoin DNA lesion, a molecular trap for DNA glycosylases (2011), Nucleic Acids Res., 39, 6277-6290.
[Dunn 2011] Dunn, A.R.; Kad, N.M.; Nelson, S.R.; Warshaw, D.M.; Wallace, S.S. Single Qdot-labeled glycosylase molecules use a wedge amino acid to probe for lesions while scanning along DNA (2011), Nucleic Acids Res., 39, 7487-7498.
[Reddy 2011] Reddy, P.T.; Jaruga, P.; Nelson, B.C.; Lowenthal, M.; Dizdaroglu, M. Stable isotope-labeling of DNA repair proteins, and their purification and characterization (2011), Protein Expr. Purif., 78, 94-101.
[Rana 2013] Rana, J.; Huang, H. Actions of the Klenow fragment of DNA polymerase I and some DNA glycosylases on chemically stable analogues of N7-methyl-2-deoxyguanosine (2013), Bioorg. Med. Chem., 21, 6886-6892.
[Duclos 2012] Duclos, S.; Aller, P.; Jaruga, P.; Dizdaroglu, M.; Wallace, S.S.; Doublie, S. Structural and biochemical studies of a plant formamidopyrimidine-DNA glycosylase reveal why eukaryotic Fpg glycosylases do not excise 8-oxoguanine (2012), DNA Repair, 11, 714-725.
[Kain 2012] Kain, J.; Karlsson, H.L.; Moeller, L. DNA damage induced by micro- and nanoparticles - interaction with FPG influences the detection of DNA oxidation in the comet assay (2012), Mutagenesis, 27, 491-500.
[Kuznetsov 2012] Kuznetsov, N.A.; Vorobjev, Y.N.; Krasnoperov, L.N.; Fedorova, O.S. Thermodynamics of the multi-stage DNA lesion recognition and repair by formamidopyrimidine-DNA glycosylase using pyrrolocytosine fluorescence--stopped-flow pre-steady-state kinetics (2012), Nucleic Acids Res., 40, 7384-7392.
[Foresta 2014] Foresta, M.; Izzotti, A.; La Maestra, S.; Micale, R.; Poggi, A.; Vecchio, D.; Frosina, G. Accelerated repair and reduced mutagenicity of DNA damage induced by cigarette smoke in human bronchial cells transfected with E.coli formamidopyrimidine DNA glycosylase (2014), PLoS ONE, 9, e87984.
[Prakash 2012] Prakash, A.; Doublie, S.; Wallace, S.S. The Fpg/Nei family of DNA glycosylases: substrates, structures, and search for damage (2012), Prog. Mol. Biol. Transl. Sci., 110, 71-91.
[Ondovcik 2013] Ondovcik, S.L.; Preston, T.J.; McCallum, G.P.; Wells, P.G. Expression of human oxoguanine glycosylase 1 or formamidopyrimidine glycosylase in human embryonic kidney 293 cells exacerbates methylmercury toxicity in vitro (2013), Toxicol. Appl. Pharmacol., 271, 41-48.
[Sowlati-Hashjin 2018] Sowlati-Hashjin, S.; Wetmore, S.D. Structural insight into the discrimination between 8-oxoguanine glycosidic conformers by DNA repair rnzymes A molecular dynamics study of human oxoguanine glycosylase 1 and formamidopyrimidine-DNA glycosylase (2018), Biochemistry, 57, 1144-1154 .
[Popov 2017] Popov, A.V.; Endutkin, A.V.; Vorobjev, Y.N.; Zharkov, D.O. Molecular dynamics simulation of the opposite-base preference and interactions in the active site of formamidopyrimidine-DNA glycosylase (2017), BMC Struct. Biol., 17, 005 .
[Kiruba 2016] Kiruba, G.S.; Xu, J.; Zelikson, V.; Lee, J.K. Gas-phase studies of formamidopyrimidine glycosylase (Fpg) substrates (2016), Chemistry, 22, 3881-3890 .
[Endutkin 2018] Endutkin, A.V.; Koptelov, S.S.; Popov, A.V.; Torgasheva, N.A.; Lomzov, A.A.; Tsygankova, A.R.; Skiba, T.V.; Afonnikov, D.A.; Zharkov, D.O. Residue coevolution reveals functionally important intramolecular interactions in formamidopyrimidine-DNA glycosylase (2018), DNA Repair, 69, 24-33 .
[Minko 2019] Minko, I.G.; Christov, P.P.; Li, L.; Stone, M.P.; McCullough, A.K.; Lloyd, R.S. Processing of N5-substituted formamidopyrimidine DNA adducts by DNA glycosylases NEIL1 and NEIL3 (2019), DNA Repair, 73, 49-54 .
[Arantes 2016] Arantes, L.S.; Nova, L.G.; Resende, B.C.; Bitar, M.; Coelho, I.E.; Miyoshi, A.; Azevedo, V.A.; Lara Dos Santos, L.; Machado, C.R.; de Oliveira Lopes, D. The Corynebacterium pseudotuberculosis genome contains two formamidopyrimidine-DNA glycosylase enzymes, only one of which recognizes and excises 8-oxoguanine lesion (2016), Gene, 575, 233-243 .